Pathway figure: Cullin Deneddylation Suppresses the Necroptotic Pathway in Cardiomyocytes
Paper: Cullin Deneddylation Suppresses the Necroptotic Pathway in Cardiomyocytes. Megan T. Lewno, et al. Front Physiol. 2021;12:690423. PMC8273387, F2
Text mining of the figure suggests these Homo sapiens genes: RIPK1, CYLD, OTULIN, TRADD, FADD, TRAF2, MLKL, RIPK3
Text mining of the figure suggests these Mus musculus genes: Ripk1, Cyld, Otulin, Tradd, Fadd, Traf2, Mlkl, Ripk3

Caption: An illustration of the potential signaling events and outcomes after the activation of TNFR1. The binding of TNFα to TNFR1 induces the formation of a membrane-bound assembly known as Complex I, which is associated with the cytoplasmic tail of TNFR1 and contains TRADD, RIPK1, TRAF2, LUBAC, and cIAP1/2, where LUBAC adds linear ubiquitin chains to RIPK1 and other proteins, whereas cIAP1/2 catalyze the addition of K63-linked polyubiquitin chains to RIPK1 and other proteins within Complex I. The ubiquitinated RIPK1 functions as a scaffold to recruit NEMO and TAK1, leading to the activation of NFκB and MAPK pathways, respectively, and promotes cell survival and inflammation (A). Complex I can be transformed into the secondary cytosolic Complex IIa and IIb to signal apoptosis (B) or necroptosis (C), respectively. (B) Caspase-8 activity in Complex IIa determines downstream signaling toward an apoptotic outcome and simultaneously prevents necroptosis by cleaving RIPK1 or RIPK3. (C) In Complex IIb, the absence or inactivation of caspase-8 triggers autophosphorylation of RIPK1, which in turn binds and phosphorylates RIPK3; phosphorylated RIPK3 recruits and phosphorylates MLKL, leading to MLKL's translocation to the plasma membrane where MLKL oligomerizes and forms pores, allowing an influx of extracellular ions and water into the cell that causes cell swelling and rupture, and the release of cellular contents triggers proinflammatory responses.
